# C1c-C2y:N1a+*-*+N2x:C1b+C6a-C1x+C6a; N1a-N2x:*-C2y:C1c-C1y
KEGG reaction class RC01847 (atom-type changes at the reaction centre, the different atoms and the matched atoms)

## Substrate-product pairs
- LL-2,6-Diaminoheptanedioate / 2,3,4,5-Tetrahydrodipicolinate

## Reactions
- LL-2,6-Diaminoheptanedioate + 2-Oxoglutarate <=> 2,3,4,5-Tetrahydrodipicolinate + L-Glutamate + H2O (R07613)

## Pathways
- Lysine biosynthesis (rn00300)
- Metabolic pathways (rn01100)
- Biosynthesis of secondary metabolites (rn01110)
- Biosynthesis of amino acids (rn01230)

## Orthologs
- LL-diaminopimelate aminotransferase [EC:2.6.1.83] (K10206)
